SMUG1: innate immunity interactions
Curated in InnateDB. Organism: Homo sapiens.

- APP interacts with SMUG1 (physical association). coimmunoprecipitation, brain, PMID 16049941
- RBPMS interacts with SMUG1 (physical association). pull down, T cell, embryonic kidney cell line, PMID 16189514; affinity chromatography technology, PMID 16189514